Salidroside Ameliorates Depression by Suppressing NLRP3-Mediated Pyroptosis via P2X7/NFKB/NLRP3 Signaling Pathway
Salidroside Ameliorates Depression by Suppressing NLRP3-Mediated Pyroptosis via P2X7/NF-κB/NLRP3 Signaling Pathway. Yuhui Chai, et al. Front Pharmacol. 2022;13:812362. PMC9039222, F10

Illustration of the mechanism which Sal improves depression through suppressing NLRP3-mediated pyroptosis. The possible mechanism of Sal is as follows: Sal suppresses NLRP3-mediated pyroptosis through inhibiting P2X7/NF-κB/NLRP3 signaling pathway.

Possible Homo sapiens genes, matched automatically to the figure's text: NFKB1, RELA, RELB, REL, NFKB2, NLRP3, STS, PYCARD, ATP8A2, P2RX7, GSDMD, IL13, IL18
